Mechanisms on EET-mediated signaling in response to cardiac hypertrophy and fibrosis
CYP2J2 metabolites, epoxyeicosatrienoic acids, attenuate Ang II-induced cardiac fibrotic response by targeting Gα12/13. Zuowen He, et al. J Lipid Res. 2017 Jul;58(7):1338-1353. PMC5496032, F7

Schematic of mechanisms on EET-mediated signaling in response to cardiac hypertrophy and fibrosis. EETs inhibit cardiac hypertrophy by acting directly on cardiomyocytes through the PPAR-γ/oxidative stress/SERCA2a/ER stress pathway and interaction of Akt1 and AMPKα2β2γ1 (, , ). Moreover, EETs attenuate pro-fibrotic and pro-inflammatory responses of cardiomyocytes transmitted to cardiac fibroblasts and macrophages, respectively (, ). This study indicates that EETs inhibit cardiac fibrosis by inhibiting fibrotic response of cardiac fibroblasts, including inhibition of cardiac fibroblast activation, proliferation, migration, and collagen secretion. Mechanistically, EETs stimulate the NO/cGMP signaling pathway, which reduces Gα12/13 and subsequently inhibits RhoA/ROCK activation (Dashed lines represent previous findings and solid lines represent present findings).

Possible Homo sapiens genes, matched automatically to the figure's text: RHOA, AKT1, IL16, TIMP1
Possible Mus musculus genes, matched automatically to the figure's text: Rhoa, Akt1, Il16, Timp1
